Organism: Enterobacteriales
Source: RegPrecise 3
Regulator type: Transcription factor
Genomes: Klebsiella pneumoniae subsp. pneumoniae MGH 78578 (1 genes); Citrobacter koseri ATCC BAA-895 (1 genes); Enterobacter sp. 638 (1 genes)
Most common sites: CGATCCACTTT-(4)-AAACTGGCCAT-(7)-CAGTCCATTTT, CAGTCCACTTT-(4)-AAACTGGACAT-(7)-AGTGCCAATTG, CAGTCCACTAT-(4)-AAACTGGACAT-(7)-AGGTCCATTTC

Regulated gene orthologs, most conserved first:
- COG2364 (Putative integral membrane protein): 3 of 3 genomes (KPN_00422, CKO_02699, Ent638_0926)

Regulog: PdxR3 - Enterobacteriales
Biological process: Pyridoxine biosynthesis
Regulator family: GntR/MocR
